enabled by Pcbp2 Mmus
GO-CAM causal activity model. Organism: Mus musculus.
Gene products: Pcbp2

Activities:
1. single-stranded DNA binding, enabled by Pcbp2 [direct assay: PMID 24026233]
   is causally upstream of or within positive regulation of transcription by RNA polymerase II [direct assay: PMID 24026233]